Better way to slow AD: Co-activation of the Nrf2-ARE antioxidant system and neurotrophic signaling pathway
Can Co-Activation of Nrf2 and Neurotrophic Signaling Pathway Slow Alzheimer’s Disease?. Kelsey E. Murphy, et al. Int J Mol Sci. 2017 Jun;18(6):1168. PMC5485992, F3

A better way to slow AD: Co-activation of the Nrf2-ARE antioxidant system and neurotrophic signaling pathway. In AD, Aβ peptides and oxidative stress increase ROS, attack mitochondrial integrity and overpower antioxidant system. This leads to generation of lipid peroxides, DNA, protein and organelle damage, synaptic defects, increased ER stress response, and ultimately neuron death. In order to mitigate oxidative stress in AD brains, global antioxidant defense system should be upregulated. The activation of the Nrf2-ARE antioxidant defense system has been seen via FGFs and certain flavonoids. However, unilateral activation of the antioxidant system is insufficient in altering AD progression. Activation of neurotrophic signaling pathway is also necessary for regeneration of damaged organelles, which has been evidenced in various non-flavonoid polyphenols. Synergistic co-activation of the Nrf2-ARE system and neurotrophic signaling pathway, however, may provide a greater ameliorating effect on AD pathogenesis. Co-activation of these pathways can be achieved by either a combination of the Nrf2-ARE activator and neurotrophic signaling activator or a multimodal activator such as luteolin, apigenin, 7,8-DHF, harpagoside, taurine, and R-α-lipoic acid. Either combinatory treatment or strong multimodal-effect agent will have a greater ability of ameliorating or modifying the progression of multifaceted AD by co-activating antioxidant and neurotophic signaling pathways. (↑: increase; ↓: decrease).
